Reaction: acryloyl-CoA + NH4(+) = beta-alanyl-CoA
Mass and charge balanced.
Compounds:
- acryloyl-CoA (MNXM1364005; chebi:57367), C24H34N7O17P3S, charge -4, SMILES C=CC(=O)SCCNC(=O)CCNC(=O)[C@H](O)C(C)(C)COP(=O)([O-])OP(=O)([O-])OC[C@H]1O[C@@H](N2C=NC3=C2N=CN=C3N)[C@H](O)[C@@H]1OP(=O)([O-])[O-]
- NH4(+) (MNXM729302; chebi:28938), H4N, charge 1, SMILES [H][N+]([H])([H])[H]
- beta-alanyl-CoA (MNXM1371552; metacycM:BETA-ALANYL-COA), C24H38N8O17P3S, charge -3, SMILES CC([NH3+])C(=O)SCCNC(=O)CCNC(=O)[C@H](O)C(C)(C)COP(=O)([O-])OP(=O)([O-])OC[C@H]1O[C@@H](N2C=NC3=C2N=CN=C3N)[C@H](O)[C@@H]1OP(=O)([O-])[O-]

The same reaction in each source database:
- MetaCyc: beta-alanyl-CoA <=> ammonium + acryloyl-CoA

Names: beta-alanyl-CoA ammonia-lyase
EC numbers: 4.3.1.6 (beta-alanyl-CoA ammonia-lyase)
Source identifiers: MetaCyc BETA-ALANYL-COA-AMMONIA-LYASE-RXN
MetaNetX MNXR197866
